Automatic matches of the figure's words to Homo sapiens gene names (unchecked): LYST, CHRDL1

Caption: KEGG analysis of selected Aristolochiaceae species using predicted peptides. Summary flavonoid/anthocyanin biosynthetic pathway based on KEGG results. Colored enzyme names (in red and purple) represent those enzymes present in the peptide data from the mixed reference transcriptome in most analyzed species. For exceptions, see results. In black are the enzymes that were not found. ANS, Anthocyanidin synthase; CHI, Chalcone isomerase; CHS, Chalcone synthase; DFR, Dihydroflavonol 4-reductase; F3H, Flavanone-3-hydroxylase; F3′H, Flavonoid-3′-hydroxylase; F3′5′H, Flavonoid-3′5′-hydroxylase; UFGT, Anthocyanidin 3-O-glucosyltransferase; UGT79B1, Anthocyanidin 3-O-glucoside 2″′-O-xylosyltransferase.
Paper: Evolution of the Subgroup 6 R2R3-MYB Genes and Their Contribution to Floral Color in the Perianth-Bearing Piperales. Sarita Muñoz-Gómez, et al. Front Plant Sci. 2021;12:633227. PMC8063865, F8
Pathway figure: KEGG analysis of selected Aristolochiaceae species using predicted peptides
